Acly (MGI:MGI:103251)
Organism: Mus musculus
Type: Gene Ontology causal activity model

Other statements:
- Acly (located in mitochondrion) [high throughput direct assay: PMID 18614015]